Pathway figure: Signaling pathways involved in the effects of hydrogen sulfide on endoplasmic reticulum stress
Paper: The Role of the Signaling Pathways Involved in the Effects of Hydrogen Sulfide on Endoplasmic Reticulum Stress. Shizhen Zhao, et al. Front Cell Dev Biol. 2021;9:646723. PMC8017186, F3

Caption: The signaling pathways involved in the effects of hydrogen sulfide on endoplasmic reticulum stress. H2S exerts neuroprotective effect by inhibiting 6-hydroxydopamine induced ERS through activating Akt-Hsp90 signaling pathway; H2S plays an antidepressant role through inhibiting ERS by activating BDNF-TrkB signaling pathway; H2S improves the survival rate of transplanted mesenchymal stem cells and IVDD by suppressing ERS-induced apoptosis through activating PI3K/Akt signaling pathway; H2S alleviates VILI by inhibiting ERS through suppressing NF-κB/MAPK signaling pathway. ERS, endoplasmic reticulum stress; Akt-Hsp90, protein kinase B-heat shock protein 90; BDNF-TrkB, brain derived neurotrophic factor-tyrosine kinase receptor type 2; PI3K/Akt, phosphatidylinositol 3 kinase/protein kinase B; NF-κB/MAPK, nuclear factor kappa-B/mitogen-activated protein kinases; VILI, ventilator-induced lung injury; IVDD, intervertebral disc degeneration.
